MNXR201824: reaction in the MetaNetX namespace

Reaction: nicotinate [side 1] + 2 Na(+) [side 1] = nicotinate [side 2] + 2 Na(+) [side 2]
Mass and charge balanced. Transport between compartments.
Compounds:
- nicotinate (MNXM274; chebi:32544), C6H4NO2, charge -1, SMILES O=C([O-])C1=CN=CC=C1
- Na(+) (MNXM27; chebi:29101), Na, charge 1, SMILES [Na+]

The same reaction in each source database:
- Rhea 72955: nicotinate(out) + 2 Na(+)(out) = nicotinate(in) + 2 Na(+)(in)
